Candidate Homo sapiens genes, from OCR of the figure and alias matching: PDCD6, ANXA11, MAP2K2, CALM2, CTSL, CAMK2B, EIF4A1, CD74, CTSB, MTOR, CTSD, IGF2R, ARHGDIA, RHOA, RTKN, ROCK2, CAMK2D, ARHGAP1, EIF4E

Caption: Relationship between major genes and the PI3K/AKT/mTOR signaling pathway. The image shows the protein-protein interaction network of each gene (A–F), and its relationship with the PI3K/AKT/mTOR signaling pathway (G). Analysis was performed by STRING data base
Paper: Pectolinarigenin regulates the tumor-associated proteins in AGS-xenograft BALB/c nude mice. Ho Jeong Lee, et al. Mol Biol Rep. 2024 Feb 16;51(1). PMC10869406, F5
Pathway figure: Relationship between major genes and the PI3K/AKT/mTOR signaling pathway
